Tungstate
KEGG compound C20679
Also called: Tungstic acid

Properties:
- Formula: WH2O4
- Exact mass: 249.9462
- Mol weight: 249.85

Reactions:
- ATP + H2O + Tungstate <=> ADP + Orthophosphate + Tungstate (R10531, EC 7.3.2.6)

Pathways:
- ABC transporters (map02010)

Cross-references:
- CAS: 7783-03-1
- PubChem: 172232399
